Reaction: 1,2-Diacyl-sn-glycerol(14:0/16:0) + Digalactosyl-diacylglycerol(14:0/16:0) = 2 1,2-Diacyl-3-O-galactosyl-sn-glycerol(14:0/16:0)
Not balanced or not checked.

The same reaction in each source database:
- BiGG: 1,2-Diacyl-sn-glycerol(14:0/16:0) + Digalactosyl-diacylglycerol(14:0/16:0) = 2 1,2-Diacyl-3-O-galactosyl-sn-glycerol(14:0/16:0)

Names: Galactolipid galactosyltransferase(14:0/16:0)

Source identifiers: BiGG GGGT_MYRS_PALM_3_c
MetaNetX MNXR157678
